# LMO2 (LIM domain only 2)

Organism: Homo sapiens
Source: PhosphoSitePlus regulatory sites

Modified sites with a known effect (2):
- K74 acetylation: VGRRLYYkLGRKLCR | domain LIM | function: molecular association, regulation; activity, inhibited | process: cell differentiation, inhibited; cell growth, inhibited; apoptosis, induced; transcription, inhibited | protein binding: LDB1 (disrupted) | note: inactivation of TAL-1 complex, LMO2 is deacetylated by PBEF/SIRT2 during the early stages of hematopoietic differentiation | PMID 31366618
- K78 acetylation: LYYKLGRkLCRRDYL | function: molecular association, regulation; activity, inhibited | process: cell differentiation, inhibited; cell growth, inhibited; apoptosis, induced; transcription, inhibited | protein binding: LDB1 (disrupted) | note: inactivation of TAL-1 complex, LMO2 is deacetylated by PBEF/SIRT2 during the early stages of hematopoietic differentiation | PMID 31366618

Protein type: Adaptor/scaffold; Oncoprotein
UniProt: P25791
